Transcription factor: SPEN (spen family transcriptional repressor)
Species: Homo sapiens
Database: TRRUST v2
Content: regulatory links found by sentence-based text mining and checked by hand

Activated targets (1):
- DMPK (DM1 protein kinase): PMID 21637295

Targets, direction not stated (1):
- NCOR2 (nuclear receptor corepressor 2): PMID 11331609
